Regulon: LexA regulon
Organism: Leptothrix cholodnii SP-6
Source: RegPrecise 3
Regulator type: Transcription factor
Regulation mode: repressor
Size: 7 genes in 4 operons
Method: comparative genomics reconstruction; positions are relative to the first gene's start codon
Biological process: SOS response
Effector: DNA damage
Regulator family: LexA
Regulator locus tag: Lcho_2082
Regulog: LexA - Comamonadaceae

Regulated operons:
- lexA. Site: GACTGGATAAAATTACAGTG at -110 (score 5.4). Genes: lexA (Lcho_2082): SOS-response repressor and protease LexA (EC 3.4.21.88).
- recA-recX. Site: CACTGTACAAACATCCAGCA at -56 (score 4.8). Genes: recA (Lcho_0497): Recombinase A; recX (Lcho_0496): Regulatory protein RecX.
- PF04055. Site: AACTGTATGCGCATACAGTT at -39 (score 5.1). Genes: PF04055 (Lcho_2079): DNA repair photolyase.
- imuA-imuB-Lcho_2903. Site: GACTGTATGAACATACAGTC at -32 (score 5.6). Genes: imuA (Lcho_2901): Predicted RecA/RadA recombinase; imuB (Lcho_2902): DNA polymerase-like protein PA0670; Lcho_2903: DNA polymerase III alpha subunit (EC 2.7.7.7).
